Mir467b (MGI:MGI:3629617)
GO-CAM causal activity model. Organism: Mus musculus.

Annotated activities:
- Mir467b acts causally upstream of or within long-term synaptic potentiation [expression pattern: PMID 25858512]
- Mir467b acts causally upstream of or within cellular response to leukemia inhibitory factor [expression pattern: PMID 20439489]
- Mir467b acts causally upstream of or within cellular response to tumor necrosis factor [expression pattern: PMID 24349514]